ERS1 (SGD:S000000671)
Organism: Saccharomyces cerevisiae S288C
Type: Gene Ontology causal activity model

Annotated activities:
- ERS1 has L-cystine transmembrane transporter activity [PMID 15885099]
- ERS1 acts in L-cystine transport [PMID 15885099, PMID 27142334]
- ERS1 acts in cell redox homeostasis (part of cellular response to oxidative stress; occurs in cis-Golgi network) [PMID 42647159]
Other statements:
- ERS1 (located in endosome) [PMID 15885099]
- ERS1 (located in fungal-type vacuole) [PMID 15885099]
- ERS1 (located in fungal-type vacuole) [PMID 27142334]
- ERS1 (located in plasma membrane) [PMID 27142334]